APOBEC3C
Organism: Homo sapiens
Identifier: Q9NRW3
Protein name: DNA dC->dU-editing enzyme APOBEC-3C

Regulation collected from pathway and interaction resources:
- Transcription factors without a cited paper, each regulates transcription of APOBEC3C: IRF3 [HOCOMOCO, KEGG, DoRothEA confidence C]
- Binding partners, no direction known: PRR3 [HINT, HuRI; PMID 34133714]; RBMX [HINT, HuRI, IntAct; PMID 34133714, 25416956, 32296183]; RBMY1F [HuRI, IntAct; PMID 25416956, 32296183]; TRIB3 [HINT, HuRI, IntAct; PMID 22977230, 33961781, 32296183]; ZNF48 [HINT, HuRI, IntAct; PMID 33961781, 32296183]

Intercellular roles and location: intracellular